Organisms with evidence: Brucella abortus, Pectobacterium atrosepticum SCRI1043, Rhizobium rhizogenes K84, Mycolicibacterium smegmatis
Source: MetaCyc
The source copy stores no step order; order and directions below are inferred from shared metabolites.

Reaction steps:
1. erythritol [out] + ATP + H2O => erythritol + ADP + phosphate + H+ (EC 7.5.2.-)
   enzyme: erythritol ABC transporter, gene not recorded
2. erythritol + ATP => D-erythritol 1-phosphate + ADP + H+ (EC 2.7.1.215)
   enzyme: erythritol kinase (D-erythritol 1-phosphate-forming) [Brucella abortus], encoded by eryA (BAB2_0372); cofactors: Mg2+
3. D-erythritol 1-phosphate + NADP+ => D-erythrulose 1-phosphate + NADPH + H+ (EC 1.1.1.402)
   enzyme: D-erythritol 1-phosphate dehydrogenase [Brucella abortus], encoded by eryB (BAB2_0371)
4. D-erythrulose 1-phosphate <=> L-erythrulose 1-phosphate (EC 5.1.3.38)
   enzyme: D-erythrulose 1-phosphate 3-epimerase [Brucella abortus], encoded by eryC (BAB2_0370)
5. L-erythrulose 1-phosphate <=> D-erythrulose 4-phosphate (EC 5.3.1.33)
   enzyme: L-erythrulose 1-phosphate isomerase [Brucella abortus], encoded by eryH (BAB2_0367)
   enzyme: L-erythrulose-1-phosphate isomerase [Pectobacterium atrosepticum SCRI1043], encoded by lerI (ECA0867)
   enzyme: L-erythrulose-1-phosphate isomerase [Agrobacterium radiobacter], encoded by lerI (Arad_7454)
   enzyme: L-erythrulose 1-phosphate isomerase [Mycobacterium smegmatis], encoded by lerI (MSMEG_6785)
6. D-erythrulose 4-phosphate <=> D-erythrose 4-phosphate (EC 5.3.1.34)
   enzyme: D-erythrulose-4-phosphate isomerase [Agrobacterium radiobacter], encoded by derI (Arad_7453)
   enzyme: D-erythrulose-4-phosphate isomerase 1 [Mycobacterium smegmatis], encoded by derI1 (MSMEG_3272)
   enzyme: D-erythrulose 4-phosphate isomerase [Brucella abortus], encoded by eryI (BAB2_0366)
   enzyme: D-erythrulose-4-phosphate isomerase [Pectobacterium atrosepticum SCRI1043], encoded by derI (ECA0863)

Genes (8): eryA, eryB, eryC, eryH, lerI, derI, derI1, eryI

Pathway name: erythritol degradation I

Identifier: PWY-7789
Pathway class: Erythritol Degradation
Expected taxonomic range: Rhizobiales
